a neolactoside nLc4Cer + GDP-beta-L-fucose = a neolactoside IV(2)-alpha-Fuc-nLc4Cer + GDP + H(+)
Rhea reaction RHEA:48800

Left side:
- a neolactoside nLc4Cer [β-D-Gal-(1→4)-β-D-GlcNAc-(1→3)-β-D-Gal-(1→4)-β-D-Glc-(1↔1')-Cer]: CHEBI:90376; formula C30H50N2O23R2, charge 0; SMILES *C(=O)N[C@@H](CO[C@@H]1O[C@H](CO)[C@@H](O[C@@H]2O[C@H](CO)[C@H](O)[C@H](O[C@@H]3O[C@H](CO)[C@@H](O[C@@H]4O[C@H](CO)[C@H](O)[C@H](O)[C@H]4O)[C@H](O)[C@H]3NC(C)=O)[C@H]2O)[C@H](O)[C@H]1O)[C@@H](*)O
- GDP-beta-L-fucose [GDP-β-L-fucose(2−)]: CHEBI:57273; formula C16H23N5O15P2, charge -2; SMILES C[C@@H]1O[C@H](OP(=O)([O-])OP(=O)([O-])OC[C@H]2O[C@@H](n3cnc4c(=O)[nH]c(N)nc43)[C@H](O)[C@@H]2O)[C@@H](O)[C@H](O)[C@@H]1O
Right side:
- a neolactoside IV(2)-alpha-Fuc-nLc4Cer [α-L-fucosyl-(1→2)-β-D-galactosyl-(1→4)-N-acetyl-β-D-glucosaminyl-(1→3)-β-D-galactosyl-(1→4)-β-D-glucosyl-(1↔1')-ceramide]: CHEBI:90803; formula C36H60N2O27R2, charge 0; SMILES *C(=O)N[C@@H](CO[C@@H]1O[C@H](CO)[C@@H](O[C@@H]2O[C@H](CO)[C@H](O)[C@H](O[C@@H]3O[C@H](CO)[C@@H](O[C@@H]4O[C@H](CO)[C@H](O)[C@H](O)[C@H]4O[C@@H]4O[C@@H](C)[C@@H](O)[C@@H](O)[C@@H]4O)[C@H](O)[C@H]3NC(C)=O)[C@H]2O)[C@H](O)[C@H]1O)[C@@H](*)O
- GDP [GDP(3−)]: CHEBI:58189; formula C10H12N5O11P2, charge -3; SMILES Nc1nc2c(ncn2[C@@H]2O[C@H](COP(=O)([O-])OP(=O)([O-])[O-])[C@@H](O)[C@H]2O)c(=O)[nH]1
- H(+) [hydron]: CHEBI:15378; formula H, charge 1; SMILES [H+]
Reaction SMILES (left to right): *C(=O)N[C@@H](CO[C@@H]1O[C@H](CO)[C@@H](O[C@@H]2O[C@H](CO)[C@H](O)[C@H](O[C@@H]3O[C@H](CO)[C@@H](O[C@@H]4O[C@H](CO)[C@H](O)[C@H](O)[C@H]4O)[C@H](O)[C@H]3NC(C)=O)[C@H]2O)[C@H](O)[C@H]1O)[C@@H](*)O.C[C@@H]1O[C@H](OP(=O)([O-])OP(=O)([O-])OC[C@H]2O[C@@H](N3/C=N\C4=C3N=C(N)NC4=O)[C@H](O)[C@@H]2O)[C@@H](O)[C@H](O)[C@@H]1O>>*C(=O)N[C@@H](CO[C@@H]1O[C@H](CO)[C@@H](O[C@@H]2O[C@H](CO)[C@H](O)[C@H](O[C@@H]3O[C@H](CO)[C@@H](O[C@@H]4O[C@H](CO)[C@H](O)[C@H](O)[C@H]4O[C@@H]4O[C@@H](C)[C@@H](O)[C@@H](O)[C@@H]4O)[C@H](O)[C@H]3NC(C)=O)[C@H]2O)[C@H](O)[C@H]1O)[C@@H](*)O.NC1=NC2=C(N=CN2[C@@H]2O[C@H](COP(=O)([O-])OP(=O)([O-])[O-])[C@@H](O)[C@H]2O)C(=O)N1.[H+]
Status: approved, chemically balanced.
General form of 1 reaction(s):
- a neolactoside nLc4Cer(d18:1(4E)) + GDP-beta-L-fucose = a neolactoside IV(2)-alpha-Fuc-nLc4Cer(d18:1(4E)) + GDP + H(+) (RHEA:48304)

Enzymes curated in Swiss-Prot (10 proteins, 10 organisms):
- Mus musculus (Mouse): Fut2, Galactoside alpha-(1,2)-fucosyltransferase 2 (Q9JL27; physiological direction left-to-right; experimental; PMID:11368156, PMID:14967068)
- Bos taurus (Bovine): FUT2, Galactoside alpha-(1,2)-fucosyltransferase 2 (Q28113; physiological direction left-to-right; by similarity)
- Gorilla gorilla gorilla (Western lowland gorilla): FUT2, Galactoside alpha-(1,2)-fucosyltransferase 2 (O77486; physiological direction left-to-right; by similarity)
- Homo sapiens (Human): FUT2, Galactoside alpha-(1,2)-fucosyltransferase 2 (Q10981; physiological direction left-to-right; by similarity)
- Hylobates lar (Lar gibbon) (White-handed gibbon): FUT2, Galactoside alpha-(1,2)-fucosyltransferase 2 (Q9TTC7; physiological direction left-to-right; by similarity)
- Oryctolagus cuniculus (Rabbit): FUT2, Galactoside alpha-(1,2)-fucosyltransferase 2 (Q10983; physiological direction left-to-right; by similarity)
- Pan troglodytes (Chimpanzee): FUT2, Galactoside alpha-(1,2)-fucosyltransferase 2 (O77485; physiological direction left-to-right; by similarity)
- Pongo pygmaeus (Bornean orangutan): FUT2, Galactoside alpha-(1,2)-fucosyltransferase 2 (O77487; physiological direction left-to-right; by similarity)
- Rattus norvegicus (Rat): Fut2, Galactoside alpha-(1,2)-fucosyltransferase 2 (Q10984; physiological direction left-to-right; by similarity)
- Sus scrofa (Pig): FUT2, Galactoside alpha-(1,2)-fucosyltransferase 2 (Q10982; physiological direction left-to-right; by similarity)

Literature: PMID:11368156, PMID:14967068
